Compound: Obaberine
KEGG compound C09596

Properties:
* Formula: C38H42N2O6
* Exact mass: 622.3043
* Mol weight: 622.75

Classification:
* Phytochemical compounds > Alkaloids > Alkaloids derived from tyrosine > Isoquinoline alkaloids

Cross-references:
* CAS: 1263-80-5
* PubChem: 11787
* ChEBI: 7712
* KNApSAcK: C00001895
* NIKKAJI: J14.946B
